NAA15 (N(alpha)-acetyltransferase 15, NatA auxiliary subunit)
Signalling relations curated in SPIKE. Organism: Homo sapiens.

- Interacts with: NAA11 (IP) [PMID 16638120]; HLA-B (Y2H) [PMID 17145710, 17353931]; MCC (Y2H) [PMID 17145710]; IKBKE (Y2H) [PMID 17145710, 17353931]; TNIK (Y2H) [PMID 17145710]